Organism: Homo sapiens
Category: Metabolite Pathway / Metabolic

## Compounds and other labels in the diagram
Amino acids; Protein

Pathway: Zofin Drug Metabolism (SMP0130250)